Relations of Homo sapiens TPI1 in HumanCyc, through Pathway Commons
Pathway Commons derived these pairs by rule from the database's reactions. Any PMIDs belong to those reactions, and may not test the pair.

TPI1 catalyses a step that follows the step catalysed by DERA [PMID 999838, 6434534, 8571957, 16511037, 25229427]; TKT [PMID 999838, 6434534, 8419340, 8571957, 9357955, 16511037]; TKTL1 [PMID 999838]; TKTL2 [PMID 999838].
TPI1 catalyses a step that precedes the step catalysed by GNPAT [PMID 999838, 6434534, 8186247, 8571957, 9536089, 10553003 and 1 more]; GPD1 [PMID 999838, 3943520, 6434534, 7772607, 8571957, 16460752 and 2 more]; TALDO1 [PMID 999838, 11283793].